Pathway: glycogen biosynthesis
Organism: Bradyrhizobium sp. (strain BTAi1 / ATCC BAA-1182)

Class: Glycan biosynthesis

Member: 1,4-alpha-glucan branching enzyme GlgB, gene glgB (BBta_6323), UniProt A5EPZ7, EC 2.4.1.18
  Transfers a segment of a (1->4)-alpha-D-glucan chain to a primary hydroxy group in a similar glucan chain.
  Evidence for the pathway: by sequence model
